EC 2.3.1.12: dihydrolipoyllysine-residue acetyltransferase

Reaction catalysed:
- N(6)-[(R)-dihydrolipoyl]-L-lysyl-[protein] + acetyl-CoA = N(6)-[(R)-S(8)-acetyldihydrolipoyl]-L-lysyl-[protein] + CoA
Other names: acetyl-CoA:dihydrolipoamide S-acetyltransferase; dihydrolipoamide S-acetyltransferase; dihydrolipoate acetyltransferase; dihydrolipoic transacetylase; dihydrolipoyl acetyltransferase; lipoate acetyltransferase; lipoate transacetylase; lipoic acetyltransferase; lipoic acid acetyltransferase; lipoic transacetylase; lipoylacetyltransferase; thioltransacetylase A; transacetylase X
Comments:
- A multimer (24-mer or 60-mer, depending on the source) of this enzyme forms the core of the pyruvate dehydrogenase multienzyme complex, and binds tightly both EC 1.2.4.1 and EC 1.8.1.4.
- The lipoyl group of this enzyme is reductively acetylated by EC 1.2.4.1, and the only observed direction catalyzed by EC 2.3.1.12 is that where the acetyl group is passed to coenzyme A.
Class: Transferases (EC 2.-.-.-) > Acyltransferases (EC 2.3.-.-) > Transferring groups other than amino-acyl groups (EC 2.3.1.-)
Rhea reactions: N(6)-[(R)-dihydrolipoyl]-L-lysyl-[protein] + acetyl-CoA = N(6)-[(R)-S(8)-acetyldihydrolipoyl]-L-lysyl-[protein] + CoA (RHEA:17017); (R)-dihydrolipoamide + acetyl-CoA = (R)-S(6)-acetyldihydrolipoamide + CoA (RHEA:33151)
Cofactors recorded on its proteins: (R)-lipoate (57)
Pathways recorded on its proteins:
- Ketone degradation; acetoin degradation (3)

Swiss-Prot proteins (57 in 50 organisms):
- Acholeplasma laidlawii: pdhC (P35489)
- Arabidopsis thaliana (Mouse-ear cress): LTA3 (Q0WQF7), At3g13930 (Q8RWN9), At1g54220 (Q5M729), LTA2 (Q9SQI8), EMB3003 (Q9C8P0)
- Azotobacter vinelandii: P10802
- Bacillus subtilis (strain 168): acoC (O31550), pdhC (P21883)
- Bos taurus (Bovine): DLAT (P11180)
- Buchnera aphidicola subsp. Acyrthosiphon pisum (strain APS) (Acyrthosiphon pisum symbiotic bacterium): aceF (P57302)
- Buchnera aphidicola subsp. Baizongia pistaciae (strain Bp): aceF (Q89AQ9)
- Buchnera aphidicola subsp. Schizaphis graminum (strain Sg): aceF (Q8K9T8)
- Caenorhabditis elegans: dlat-1 (Q19749)
- Corynebacterium glutamicum (strain ATCC 13032 / DSM 20300 / JCM 1318 / BCRC 11384 / CCUG 27702 / LMG 3730 / NBRC 12168 / NCIMB 10025 / NRRL B-2784 / 534): aceF (Q8NNJ2)
- Cupriavidus necator (strain ATCC 17699 / DSM 428 / KCTC 22496 / NCIMB 10442 / H16 / Stanier 337) (Ralstonia eutropha): acoC (P27747), pdhB (Q59098)
- Dictyostelium discoideum (Social amoeba): pdhC (P36413)
- Escherichia coli (strain K12): aceF (P06959)
- Fusarium oxysporum f. sp. lycopersici (strain 4287 / CBS 123668 / FGSC 9935 / NRRL 34936) (Fusarium vascular wilt of tomato): LAT1 (A0A0D2Y5A7)
- Geobacillus stearothermophilus (Bacillus stearothermophilus): pdhC (P11961)
- Haemophilus influenzae (strain ATCC 51907 / DSM 11121 / KW20 / Rd): aceF (P45118)
- Homo sapiens (Human): DLAT (P10515)
- Leifsonia xyli subsp. xyli (strain CTCB07): pdhC (Q6ABX9)
- Mesocricetus auratus (Golden hamster): DLAT (P86197)
- Mus musculus (Mouse): Dlat (Q8BMF4)
- Mycobacterium bovis (strain ATCC BAA-935 / AF2122/97): dlaT (P65634)
- Mycobacterium tuberculosis (strain ATCC 25618 / H37Rv): dlaT (P9WIS7)
- Mycobacterium tuberculosis (strain CDC 1551 / Oshkosh): dlaT (P9WIS6)
- Mycoplasma capricolum subsp. capricolum (strain California kid / ATCC 27343 / NCTC 10154): pdhC (Q49110)
- Mycoplasmoides genitalium (strain ATCC 33530 / DSM 19775 / NCTC 10195 / G37) (Mycoplasma genitalium): pdhC (P47514)
- Mycoplasmoides pneumoniae (strain ATCC 29342 / M129 / Subtype 1) (Mycoplasma pneumoniae): pdhC (P75392)
- Neurospora crassa (strain ATCC 24698 / 74-OR23-1A / CBS 708.71 / DSM 1257 / FGSC 987): mrp-3 (P20285)
- Pseudomonas aeruginosa (strain ATCC 15692 / DSM 22644 / CIP 104116 / JCM 14847 / LMG 12228 / 1C / PRS 101 / PAO1): aceF (Q59638)
- Pseudomonas putida (Arthrobacter siderocapsulatus): acoC (Q59695)
- Rattus norvegicus (Rat): Dlat (P08461)
- Rhizobium meliloti (strain 1021) (Ensifer meliloti) (Sinorhizobium meliloti): pdhC (Q9R9N3)
- Rickettsia bellii (strain RML369-C): pdhC (Q1RJT3)
- Rickettsia conorii (strain ATCC VR-613 / Malish 7): pdhC (Q92HK7)
- Rickettsia felis (strain ATCC VR-1525 / URRWXCal2) (Rickettsia azadi): pdhC (Q4ULG1)
- Rickettsia prowazekii (strain Madrid E): pdhC (Q9ZD20)
- Rickettsia typhi (strain ATCC VR-144 / Wilmington): pdhC (Q68WK6)
- Saccharomyces cerevisiae (strain ATCC 204508 / S288c) (Baker's yeast): LAT1 (P12695)
- Schizosaccharomyces pombe (strain 972 / ATCC 24843) (Fission yeast): lat1 (O59816)
- Solanum tuberosum (Potato): P81421, P81420
- Staphylococcus aureus: pdhC (Q59821)
- Staphylococcus aureus (strain COL): pdhC (Q5HGY9)
- Staphylococcus aureus (strain MRSA252): pdhC (Q6GHZ0)
- Staphylococcus aureus (strain MSSA476): pdhC (Q6GAB9)
- Staphylococcus aureus (strain MW2): pdhC (Q8NX76)
- Staphylococcus aureus (strain Mu50 / ATCC 700699): pdhC (P65635)
- Staphylococcus aureus (strain N315): pdhC (P65636)
- Staphylococcus epidermidis (strain ATCC 12228 / FDA PCI 1200): pdhC (Q8CT13)
- Staphylococcus epidermidis (strain ATCC 35984 / DSM 28319 / BCRC 17069 / CCUG 31568 / BM 3577 / RP62A): pdhC (Q5HQ74)
- Thermochaetoides thermophila (strain DSM 1495 / CBS 144.50 / DAOM 24625 / IMI 039719) (Chaetomium thermophilum): CTHT_0032020 (G0S4X6)
- Zymomonas mobilis subsp. mobilis (strain ATCC 31821 / ZM4 / CP4): pdhC (O66119)
